# Rfabg, Retinoid- and fatty acid-binding glycoprotein (Drosophila melanogaster)

Lipid-related gene in the LIPID MAPS Proteome Database (LMP008819). Gene ID 43827. UniProt Q9V496.

Synonyms: ApoL1; ApoL2; ApoLI; ApoLII; apolpp; apoLpp; CG11064; chr4:1088013..1088173; Dmel\CG11064; DRBP; lipophorin; Lipophorin; Lpp; rfabg; RFABG; RfaBp; RfaBP; RFABP; RFBP; T3
Map Location: 102F7-102F8
GO function: lipid transporter activity (IEA)
Domains: Lipid transport protein, N-terminal; Lipid transport protein, beta-sheet shell; Lipid transport, open beta-sheet; VWF_type-D; Vitellinogen, beta-sheet N-terminal; Vitellinogen, open beta-sheet; Vitellinogen, open beta-sheet, subdomain 1; Vitellinogen, open beta-sheet, subdomain 2; Vitellinogen, superhelical